OR6C76 (olfactory receptor, family 6, subfamily C, member 76)
Signalling relations curated in SPIKE. Organism: Homo sapiens.

Member of: Olfactory receptors-F6 (family)